Fatty acid oxidation
Organism: Saccharomyces cerevisiae. WikiPathways WP91.
Classified as: classic metabolic pathway; fatty acid degradation pathway

In most organisms, the primary mode of fatty acid catabolism is oxidation. The oxidation cycle catalyzes the complete oxidation of a fatty acid molecule, removing two carbon atoms (in the form of acetyl-CoA) with each turn of the cycle. The subcellular location in which oxidation occurs varies by organism; in bacteria, oxidation occurs in the cytoplasm, whereas in mammalian cells it occurs in both the mitochondria and the peroxisome. In contrast, oxidation in S. cerevisiae, plants, and most other fungi occurs exclusively in the peroxisome.

Description from YeastPathways

How the pathway is wired (the order is not curated; it follows the arrows of the diagram):
1. fatty acid + Coenzyme A + ATP -> acyl-CoA + (AMP, pyrophosphate) (catalysed by (FAA1, FAA3, FAA4, FAT1, FAA2))
2. acyl-CoA + O₂ -> trans-delta-2-enoyl-CoA + H₂O₂ (catalysed by POX1)
3. trans-delta-2-enoyl-CoA + H₂O binds (3S)-3-hydroxyacyl-CoA (catalysed by FOX2)
4. (3S)-3-hydroxyacyl-CoA + NAD -> a 3-oxoacyl-CoA + H⁺ + NADH (catalysed by FOX2)
5. a 3-oxoacyl-CoA + Coenzyme A -> acyl(n-2)-CoA + acetyl-CoA (catalysed by POT1)
6. acyl(n-2)-CoA -> acyl-CoA
7. cis-delta-2-enoyl-CoA -> trans-delta-2-enoyl-CoA (catalysed by (ECI1, DCI1))

Members (10): FAA1, FAA3, ECI1, DCI1, POX1, POT1, FAA4, FAT1, FOX2, FAA2

Compounds: fatty acid, a 3-oxoacyl-CoA, (3S)-3-hydroxyacyl-CoA, AMP, H₂O, NAD, cis-delta-2-enoyl-CoA, H⁺, O₂, trans-delta-2-enoyl-CoA, NADH, pyrophosphate, acetyl-CoA, acyl(n-2)-CoA, acyl-CoA, Coenzyme A, H₂O₂, ATP

References:
- van Roermund CW et al. (2003) Fatty acid metabolism in Saccharomyces cerevisiae. Cell Mol Life Sci. PMID 14523547
- Fatty acid oxidation pathway YeastPathways. URL https://pathway.yeastgenome.org/YEAST/NEW-IMAGE?type=NIL&object=YEAST-FAO-PWY
- Hiltunen JK et al. (2003) The biochemistry of peroxisomal beta-oxidation in the yeast Saccharomyces cerevisiae. FEMS Microbiol Rev. PMID 12697341
- Hiltunen JK et al. (1992) Peroxisomal multifunctional beta-oxidation protein of Saccharomyces cerevisiae. Molecular analysis of the fox2 gene and gene product. J Biol Chem. PMID 1551874
- Klug L et al. (2014) Yeast lipid metabolism at a glance. FEMS Yeast Res. PMID 24520995
- Poirier Y et al. (2006) Peroxisomal beta-oxidation--a metabolic pathway with multiple functions. Biochim Biophys Acta. PMID 17028011